Ticlatone (USAN/INN)
KEGG drug D06139

Properties
Formula: C7H4ClNOS
Exact mass: 184.9702
Mol weight: 185.63

Efficacy
Antifungal

Classification
Anatomical Therapeutic Chemical (ATC) classification > D DERMATOLOGICALS > D01 ANTIFUNGALS FOR DERMATOLOGICAL USE > D01A ANTIFUNGALS FOR TOPICAL USE > D01AE Other antifungals for topical use > D01AE08 Ticlatone

Comment
ATC code: D01AE08

Cross-references
CAS: 70-10-0
PubChem: 47207797
LigandBox: D06139
J-GLOBAL: J4.873I
